plastoquinol-9 biosynthesis II

Source: MetaCyc pathway diagram

Processes:
1. 4-hydroxybenzoate + all-trans-nonaprenyl diphosphate => 3-nonaprenyl-4-hydroxybenzoate + diphosphate
   catalysed by: UbiA (needs or is activated by a 1-acyl 2-lyso-phosphatidylethanolamine) (inhibited by a long-chain acyl-CoA, IPP, a fatty acid); PlqA; 4-hydroxybenzoate polyprenyl diphosphate transferase [mitochondrial inner membrane]
2. H+ + 3-nonaprenyl-4-hydroxybenzoate => CO2 + 2-nonaprenylphenol
   catalysed by: UbiD
3. H+ + NADPH + 2-nonaprenylphenol + O2 => 2-(all-trans-nonaprenyl)benzene-1,4-diol + H2O + NADP+
4. 2-(all-trans-nonaprenyl)benzene-1,4-diol + SAM => SAH + H+ + 2-methyl-6-all-trans-nonaprenyl-1,4-benzoquinol
5. SAM + 2-methyl-6-all-trans-nonaprenyl-1,4-benzoquinol => SAH + H+ + plastoquinol-9
   catalysed by: 2-methyl-6-phytyl-1,4-hydroquinone methyltransferase [chloroplast]; 2-methyl-6-phytyl-1,4-benzoquinone methyltransferase [multifunctional]

Identifier: PWY-6978
